Curated chemical-gene interactions, Comparative Toxicogenomics Database
Organism: Mus musculus

The compound results in increased cleavage of protein:
- Vamp1 (PMID 17666428)

Interactions in context:
- the compound inhibits the reaction [[Capsaicin co-treated with Calcium] results in increased secretion of CALCA protein] (PMID 17666428)
- the compound inhibits the reaction [[Potassium co-treated with Calcium] results in increased secretion of CALCA protein] (PMID 17666428)
- the compound binds to [trisialoganglioside GT1 co-treated with SYT2 protein modified form] (PMID 27032463)
- the compound results in increased cleavage of and results in increased degradation of VAMP2 protein (PMID 26615023)

Effects on cell and tissue processes:
- the compound analog results in decreased diaphragm contraction, in Diaphragm (PMID 28043867)
- the compound analog results in decreased locomotion, in Leg, Muscle, Skeletal (PMID 28043867)
- the compound results in increased skeletal muscle contraction, in Muscle, Skeletal (PMID 26260118)
- the compound results in decreased spontaneous neurotransmitter secretion, in Mouse Embryonic Stem Cells, Neurons (PMID 26615023)
- the compound results in decreased spontaneous synaptic transmission, in Mouse Embryonic Stem Cells, Neurons (PMID 26615023)

Compound: rimabotulinumtoxinB (MeSH C096323)
